Automatic matches of the figure's words to Homo sapiens gene names (unchecked): PTEN, PDK1, MDM2

Caption: PI3K-Akt signalling pathway. Upon ligand binding, conformational changes occur in the receptor tyrosine kinase (RTK), the PI3 kinases are then activated by RTK and translocate to the plasma membrane. Activated PI3K then converts PIP2 to PIP3. Pleckstrin homology (PH) domain containing protein, Akt then translocate to the membrane, bind to PIP3, and phosphorylate at the Threonine 308 residue by PDK1. Akt translocates back to the cytoplasm and is phosphorylated further at Serine 473 and Threonine 450 residues by mTORC2. Activated Akt is responsible for initiating various cellular activities such as proliferation, protein synthesis, autophagy, cell survival, etc
Paper: Role of Akt/Protein Kinase B in Cancer Metastasis. Mohammad Islam, et al. Biomedicines. 2023 Nov;11(11). PMC10669635, F2
Pathway figure: PI3K-Akt signalling pathway
